Type: synthetic organic

Targets:
NLRP3 [Nlrp3] (inhibitor, binding; pKd 6.7; mouse)
NLRP3 [NLRP3] (inhibitor, binding; pKd 7.8; human)

Ligand: BAL-1516